thyroid hormone biosynthesis

Organism: Homo sapiens
Source: HumanCyc 17.1

Reactions in order:
1. iodide + H+ + [thyroglobulin]-L-tyrosine + hydrogen peroxide => [thyroglobulin]-3-iodotyrosine + 2 H2O (EC 1.11.1.8; RXN-10468)
   enzyme: Thyroid peroxidase, encoded by TPO; located in plasma membrane
2. [thyroglobulin]-3-iodotyrosine + iodide + H+ + hydrogen peroxide => 2 H2O + [thyroglobulin]-3,5-diiodotyrosine (EC 1.11.1.8; RXN-10469)
   enzyme: Thyroid peroxidase, encoded by TPO; located in plasma membrane
3. hydrogen peroxide + 2 [thyroglobulin]-3,5-diiodotyrosine => 2 H2O + [thyroglobulin]-L-thyroxine + [thyroglobulin]-aminoacrylate (EC 1.11.1.8; RXN-10471)
   enzyme: Thyroid peroxidase, encoded by TPO; located in plasma membrane
4. H2O + [thyroglobulin]-L-thyroxine => [unspecified degradation products] + L-thyroxine (RXN-10477)
   no enzyme is linked to this step in the database
5. [thyroglobulin]-3-iodotyrosine + hydrogen peroxide + [thyroglobulin]-3,5-diiodotyrosine => 2 H2O + [thyroglobulin]-triiodothyronine + [thyroglobulin]-aminoacrylate (EC 1.11.1.8; RXN-10470)
   enzyme: Thyroid peroxidase, encoded by TPO; located in plasma membrane
   follows step 2, 1
6. H2O + [thyroglobulin]-triiodothyronine => 3,5,3'-triiodo-L-thyronine + [unspecified degradation products] (RXN-10474)
   enzyme: [thyroglobulin]-3,5,3'-triiodo-L-thyronine hydrolase, encoded by CTSD; inhibited by pepstatin A; located in lysosome; evidence: experimental, PMID 9329373, 1939080. Note: In this reaction a [thyroglobulin]-triiodothyronine is proteolyzed by proteases including cathepsin B, cathepsin K, cathepsin L and cathepsin D leading to the release of 3,5,3'-triiodo-L-thyronine. Unidentified proteolytic products are also produced [PMID 12782676, 9329373, 1939080]. Cathepsin D (EC 3.4.23.5) is an aspartic protease that is synthesized as a preproenzyme. Removal of a prepeptide converts it to a proenzyme, which is followed by removal of a propeptide. it may be further cleavage to a two-chain form. In the case of porcine cathepsin D both the single-chain and two-chain forms are active ([PMID 115868] and in [PMID 9329373]. This ubiquitous enzyme has been purified and crystallized from human liver [PMID 1522590] and spleen [PMID 1640466] and its crystal structure has been determined [PMID 8393577, 8467789]. Mutations in the human gene encoding cathepsin D have been associated with neurodegenerative disease [PMID 16670177, 18762956, 16685649].

Genes (2): TPO, CTSD

Identifier: PWY-6241
Pathway class: Hormone, Neurotransmitter, and Signaling Molecule Biosynthesis
Evidence: computational, experimental
References: PMID 10403182, 16098474, 12782676, 11396699, 19196800

Summary:
General Background The thyroid hormones L-thyroxine (T4) and 3,5,3'-triiodo-L-thyronine (T3) are essential for normal metabolism, growth and development. These iodide-containing molecules are biosynthesized in the thyroid gland, the function of which is to concentrate environmentally scarce iodide in order to make it available for thyroid hormone biosynthesis. iodide insufficiency in the diet remains a public health problem in some parts of the world (reviewed in [PMID 19196800]). Various human disorders of thyroid metabolism are characterized by hypothyroidism, hyperthyroidism, goiter, and cretinism (a syndrome resulting from hypothyroidism during development (in ). These phenotypes have many possible causes including mutations in receptors, transporters, proteins involved in the pathway and its regulation, developmental defects, inflamation, autoimmune reactions, drug side effects, diet, or deficiency of other hormones. Also see pathways thyroid hormone metabolism I (via deiodination) and thyroid hormone metabolism II (via conjugation and/or degradation). The specialized biosynthesis of thyroid hormones in the follicles of the thyroid gland has been described and illustrated in the [PMID 19196800] review. The follicles are lined with a single layer of thyroid epithelial cells (thyrocytes). The lumen of the follicles is filled with a colloid composed mainly of the protein thyroglobulin. Thyroid hormones are derived from tyrosyl resides in this large glycoprotein, by a unique mechanism. iodide is taken up by thyrocytes at the basolateral membrane via the sodium-iodide symporter NIS (TC# 2.A.21.5.1), with energy for the sodium gradient generated by the sodium-potassium ATPase (EC 3.6.3.9) (TC# 3.A.3.1.1). iodide efflux through the apical membrane of the thyrocyte into the follicular lumen is mediated in part by the pendrin anion transporter (Na+-independent) (TC# 2.A.53.2.4). Upon reaching the cell-colloid interface in the follicular lumen, iodide is oxidized and incorporated into tyrosyl residues of thyroglobulin (organification) as described below (reviewed in [PMID 19196800]). Studies suggest that specific tyrosyl residues in thyroglobulin are involved (reviewed in [PMID 10403182]). About This Pathway The organification reaction that incorporates iodide into tyrosyl residues of thyroglobulin is catalyzed by thyroid peroxidase in the presence of hydrogen peroxide. The generation of hydrogen peroxide is mediated by the calcium-dependent NADPH dual oxidase type 2 (DUOX2) (EC 1.6.3.1). Thyroid peroxidase-catalyzed iodide incorporation forms a [thyroglobulin]-3-iodotyrosine and a [thyroglobulin]-3,5-diiodotyrosine. This enzyme also catalyzes the coupling of a [thyroglobulin]-3-iodotyrosine and a [thyroglobulin]-3,5-diiodotyrosine to form a [thyroglobulin]-triiodothyronine (T3), or the coupling of two a [thyroglobulin]-3,5-diiodotyrosine residues to form L-thyroxine (T4) (note - click on this reaction in to see the correct stoichiometry) (in [PMID 19196800]). The coupling reaction results in the production of a a [thyroglobulin]-aminoacrylate (thyroglobulin-dehydroalanine) derivative of thyroglobulin after release of the thyroid hormone outer ring from the thyroglobulin polypeptide. This aminoacrylate residue then becomes hydrated to a L-serine residue [PMID 7021557]. Thyroid peroxidase has been identified and characterized as a major autoantigen in autoimmune thyroid disease [PMID 16959834]. Release of 3,5,3'-triiodo-L-thyronine or L-thyroxine occurs by initial proteolysis in the lumen to solubilize the colloidal, cross-linked thyroglobulin. Further lumenal proteolysis can liberate L-thyroxine [PMID 12782676]. After pinocytosis of the partially degraded thyroglobulin into the thyrocyte, it is further proteolytically digested by lysosomal proteases, liberating 3,5,3'-triiodo-L-thyronine. Proteases involved in these processes include the cathepsins. Studies of cathepsin-deficient mice suggested that cathepsin B, cathepsin K and cathepsin L have a role in proteolytic release of 3,5,3'-triiodo-L-thyronine and L-thyroxine from thyroglobulin in vivo. A sequence of proteolytic events leading to thyroglobulin degradation was proposed [PMID 12782676]. In vitro studies of purified human thyroid cathepsin D degradation of rabbit thyroglobulin identified its cleavage specificities. This enzyme was previously shown to be important in this process [PMID 1939080]. Hormone secretion into the bloodstream occurs through the basolateral membrane of the thyrocyte. This secretion step remains uncharacterized. Released mono- and diiodotyrosine molecules remain in the thyrocyte and are deiodinated by iodotyrosine dehalogenase. The released iodide can be exported into the lumen and reused (in [PMID 19196800] and reviewed in [PMID 11396699]). In blood, thyroid hormones are transported in complex with thyroxine-binding globulin, prealbumin and albumin, and are taken up by target cells (in ). This biosynthetic pathway is regulated by complex positive and negative regulatory mechanisms involving the hypothalmus-pituitary-thyroid axis and production of hypothalmic thyrotropin releasing hormone, pituitary thyroid stimulating hormone and nuclear thyroid hormone receptors (reviewed in [PMID 19179434]). After biosynthesis, the biological activity of the 3,5,3'-triiodo-L-thyronine or L-thyroxine products of this pathway is mainly regulated in tissues by the selenoenzyme iodothyronine deiodinases, and thyroid hormone transporters (in [PMID 17062880]). See pathways thyroid hormone metabolism I (via deiodination) and thyroid hormone metabolism II (via conjugation and/or degradation). Another type of deiodinase, iodotyrosine deiodinase, catalyzes a reductive deiodination of 3-iodo-L-tyrosine and diiodo-L-tyrosine residues that are also released from thyroglobulin by proteolyis. Its function is to salvage iodide from these molecules. The crystal structure of a soluble domain of this membrane-bound flavoprotein has been solved [PMID 19436071].
